8-Epiiridodial glucoside
KEGG compound C11656

Properties
  Formula: C16H26O7
  Exact mass: 330.1679
  Mol weight: 330.3734

Classification
  Lipids > PR  Prenol lipids > PR01 Isoprenoids > PR0102 C10 isoprenoids (monoterpenes) > PR010207 Iridoid, 10-alkyliridoid and secoiridoid monoterpenoids
  Glycosides > O-glycosides > Iridoid glycosides

Cross-references
  PubChem: 13821
  ChEBI: 2318
  LIPIDMAPS: LMPR0102070025
  3DMET: B04291
  NIKKAJI: J2.775.751K
